# microsomal epoxide hydrolase
KEGG reaction R09417

Equation:
1a,11b-Dihydro-4,9-dimethylbenz[a]anthra[3,4-b]oxirene + H2O <=> trans-3,4-Dihydro-3,4-dihydroxy-7,12-dimethylbenz[a]anthracene

Compounds:
  H2O (C00001, H2O)
  1a,11b-Dihydro-4,9-dimethylbenz[a]anthra[3,4-b]oxirene (C19489, C20H16O)
  trans-3,4-Dihydro-3,4-dihydroxy-7,12-dimethylbenz[a]anthracene (C19490, C20H18O2)

Substrate-product pairs:
  1a,11b-Dihydro-4,9-dimethylbenz[a]anthra[3,4-b]oxirene / trans-3,4-Dihydro-3,4-dihydroxy-7,12-dimethylbenz[a]anthracene (RC01447)

Pathways:
  Metabolism of xenobiotics by cytochrome P450 (map00980)

Enzymes:
  and (EC 3.3.2.9)

Orthologs:
  microsomal epoxide hydrolase (EPHX1, K01253): human EPHX1
